aucubin
Rattus norvegicus, Comparative Toxicogenomics Database, MeSH C006650

Aucubin results in increased expression of protein:
- Alpl, Bglap, Col1a1, Spp1 (PMID 38492842)

Effects on cell and tissue processes:
- aucubin affects bone remodeling, in Maxilla (PMID 38492842)
- aucubin results in increased dendrite extension, in Embryo, Mammalian, Hippocampus, Neural Stem Cells, Cells, Cultured (PMID 25258571)
- aucubin affects the reaction [FGF protein affects neuron differentiation], in Embryo, Mammalian, Hippocampus, Neural Stem Cells, Cells, Cultured (PMID 25258571)
- aucubin results in increased neuron maturation, in Embryo, Mammalian, Hippocampus, Neural Stem Cells, Cells, Cultured (PMID 25258571)
